A pathway curated in 5 organisms.

Sub-pathway: aristolochene from farnesyl diphosphate
Step 1 of 1:
- Aristolochene synthase (EC 4.2.3.9), 3 proteins: (2E,6E)-farnesyl diphosphate = (+)-aristolochene + diphosphate
- Aristolochene synthase prx2 (EC 4.2.3.9), 1 protein: (2E,6E)-farnesyl diphosphate = (+)-aristolochene + diphosphate
- (+)-aristolochene synthase TS1 (EC 4.2.3.9), 1 protein: (2E,6E)-farnesyl diphosphate = (+)-aristolochene + diphosphate

Pathway: aristolochene biosynthesis (sesquiterpene biosynthesis).
